Candidate Homo sapiens genes, from OCR of the figure and alias matching: DNMT1, STAT3, THBS1, CXXC4, APC, PTEN, JAK2, PIK3CA, IGF1R, GCNT3, LAG3, CCL22, PIAS3, PBRM1, MMP9, MMP2, WTAP, E2F1, DKK1, DAB2, BID, BAD, STMN1, VEGFA, KHSRP, VHL, IHH, TIMP2, CDH1, CTNNB1

Caption: Oncogenic mechanisms of EBV in gastric cancer. a EBV induces genomic instability by promoting DNA methylation and inhibiting P53-mediated DNA repair. b EBV-encoded proteins disrupt the TGF-β1/Smad pathway, activate NF-κB and STAT3 signaling pathways, upregulate oncogene expression, and promote the degradation of tumor suppressor proteins, resulting in malignant cell proliferation. c EBV promotes immune evasion by impairing antigen presentation, increasing PD-L1 expression, and disrupting the function of CTLs and NK cells while increasing Tregs and TAMs in the TME. d EBV facilitates angiogenesis via KHSRP/VHL/HIF-1α/VEGFA and PI3K/AKT/mTOR/HIF-1α pathways and enhances extracellular matrix remodeling, aiding metastasis. Red text: EBV components; Black text: host cell components; Direct oncogenesis: a, b; Indirect oncogenesis: c, d. This figure was created with BioRender.com
Paper: Viral oncogenesis in cancer: from mechanisms to therapeutics. Qing Xiao, et al. Signal Transduct Target Ther. 2025;10(NA). PMC12066790, F5
Pathway figure: Oncogenic mechanisms of EBV in gastric cancer
